Hypothetical representation of the carotenogenic complex in X
Metabolic Engineering of the Carotenoid Biosynthetic Pathway in the Yeast Xanthophyllomyces dendrorhous (Phaffia rhodozyma). Jan C. Verdoes, et al. Appl Environ Microbiol. 2003 Jul;69(7):3728-3738. PMC165150, F5

Hypothetical representation of the carotenogenic complex in X. dendrorhous (left) and a recombinant strain overexpressing the phytoene desaturase (CrtI)-encoding gene (right). Increased levels of a carotenogenic enzyme might alter the sequence of reactions. In the β-carotene-accumulating strain PR-1-104, the astaxanthin synthetase (Ast) enzyme is inactive or absent (above dotted line). The main carotenoids under each specific condition are indicated in boxes. *, the 3,4-didehydro ends of torulene and HDCO are not substrates for lycopene cyclase (CrtYB) and astaxanthin synthetase (Ast), respectively. The number and stoichiometry of enzymes are speculative and based on the number of different enzymatic steps. CPR, cytochrome P450 reductase.
